Curated chemical-gene interactions, Comparative Toxicogenomics Database (part 1 of 2)
Organism: Homo sapiens

The compound affects the expression of mRNA:
- ABAT, ALDH1A1, ARNT2, ASNS, BBOX1, CARS1, CCN2, CDH18, CEBPD, CHGA, DEPTOR, DUSP5, EDN1, EDN2, EGR1, ELL2, ENC1, ERFE, ERP27, ETV5, FGD3, FGFR2, FGFR3, FHL2, FOS, FOSL1, GABRP, GCLC, GPRC5A, HACD2, HHIP, IER3, IER5L, IGFBP3, INHBE, INSIG1, KAT2B, KCNIP1, KLF4, KLHL14, KRT23, KRT5, KRTAP2-1, LIMK2, LMO3, LRP2, LYPD1, MAFF, MAL, ME1, MED8, MMP10, MXRA5, MYC, MYCN, NDRG1, NDRG2, PEG10, PIM1, PLXNA4, PMAIP1, PRIMA1, PRSS23, PTEN, PTGS1, PTGS2, RAPGEF3, RASGRP1, RBM24, RUBCNL, SARS1, SETBP1, SIPA1L2, SLC1A5, SLC30A1, SLC3A1, SLC3A2, SLC40A1, SLC7A11, SLC7A5, SLFN5, SMAD6, SORBS2, SOX4, SPP1, STON2, TGFB2, TMPRSS2, TP53INP1, TPM1, TRA, TRIB3, TSPAN1, TTC12, VGLL1, VTCN1 (PMID 20170705)
- AHCYL1, ATP8B2, CCND2, CDC42EP3, CDH6, CREB5, DDAH2, DGKE, DNASE1, EML6, ERLN, FAM241A, FRZB, G0S2, GALM, HIVEP2, HSPA1A, IL6R, ITGB3, ITGB6, LIX1, MEOX1, NELL1, PALMD, PDCD4, PHLDA1, POC1B, PSPH, PXDN, PXK, RASL11B, RBBP8, RBP1, REPS2, SLC2A12, SLC6A6, SOSTDC1, STXBP6, TAGLN, TENM1, TGFA, TMEM64, TMPRSS4, TRDV3, VAV3, WLS (PMID 26865667)
- DAB2IP, PRKACB (PMID 18936297)

The compound results in decreased expression of mRNA:
- ABAT, ACVR1B, ADIPOQ, ALDH1A1, ARF3, ARNT2, ATAD3A, BBOX1, CCN2, CDH18, COL5A2, CPLX3, CYP26B1, DKK3, DOCK10, DYSF, EDN2, ENC1, ENY2, EPS8L1, ERP27, FGFR2, FGFR3, GABRP, GALM, GPRC5A, HHIP, HIVEP2, IFI6, IGFBP3, IGFBP5, JAG1, KAT2B, KCNIP1, KCNJ3, KRT23, KRTAP2-1, LIMK2, LMO3, LRP2, MBNL2, MIB2, MMP10, MTG1, MYCN, ASPNAT, NBR1, NDRG2, NEBL, NELL1, P3H2, PALMD, PCM1, PDE3A, PIERCE1, PLXNA4, PPARGC1A, PRIMA1, PRSS23, PSPH, PTGS1, RAPGEF3, RASL11B, RBP1, RBP2, RECQL5, RIPOR2, RTL5, SCUBE2, SLC25A45, SLC3A1, SLC6A6, SORBS2, SOX4, TFDP2, TGFB2, TMPRSS2, TPCN2, TPM1, TRA, TRIM22, TSC22D3, TSPAN1, VGLL1, VWF, ZBTB7C (PMID 18936297)
- ABCB11, ABCC2, NR1H4, SLC10A1, SLCO1A2 (PMID 27743861)
- ACE2 (PMID 32808185)
- CYP1A1 (PMID 23135549)

The compound results in increased expression of mRNA:
- ADAMTS9, ALPG, ALPP, ANO1, CA2, CAPS, CISH, CKB, COL15A1, COL5A1, CREB5, CRISPLD1, DEPTOR, DHRS3, DOK7, DTL, DUSP5, EGR1, EPB41L2, FOS, GAL, GREB1, HES2, IER5L, IL6R, INSIG1, KLF4, LHX4, MFAP3L, MLPH, MMP7, MTREX, MYC, NDUFB6, NHERF1, NRP1, NRTN, OLFML3, PACRGL, PCCA, PGR, PIPOX, PPM1J, PTGS2, RBM24, RFC3, SCGB1D2, SLC1A5, SLC3A2, SLC7A5, TGFA, THBS1, TLL2, VDAC1 (PMID 18936297)
- B4GALT1, EEIG1, PDZK1 (PMID 14605097)
- MT-ATP6, MT-CO3 (PMID 9886577)
- ESR1, GPER1 (PMID 29783106)
- ABCB1 (PMID 15290871)
- AGER (PMID 15878629)
- ATF3 (PMID 18001166)
- MT2A (PMID 23135549)
- RACK1 (PMID 36113621)
- TFF1 (PMID 35307500)
- TMPRSS2 (PMID 32808185)

The compound results in increased expression of protein:
- IGF2, IGFALS, IGFBP4 (PMID 15817916)
- ESR2, GJA1 (PMID 10633228)
- F2, F7 (PMID 8950781)
- ABCB1 (PMID 15290871)
- AGER (PMID 15878629)
- AGT (PMID 11095476)
- ATF3 (PMID 18001166)
- CRP (PMID 10959719)
- CXCL12 (PMID 27368154)
- GH1 (PMID 10843175)
- LDLR (PMID 17900441)
- MDM2 (PMID 12168835)
- PLG (PMID 17374706)
- RACK1 (PMID 36113621)
- SHBG (PMID 11907703)
- TRA2B (PMID 17673517)

The compound results in decreased expression of protein:
- FSHB, IGF1, IGFALS, IGFBP3, LHB (PMID 10843175)
- SERPINC1, VWF (PMID 18298783)
- HRG (PMID 7667832)
- IGFBP2 (PMID 15817916)
- IL6R (PMID 11907703)
- PROS1 (PMID 17374706)
- THBD (PMID 8950781)

The compound results in decreased activity of protein:
- ABCC3, CYP3A4, SLCO1B3, UGT2B7 (PMID 39023798)
- ABCB11 (PMID 20829430)
- CYP1A2 (PMID 18816299)
- CYP2C8 (PMID 15601807)
- LHB (PMID 31212720)
- SERPINC1 (PMID 17374706)
- SULT1E1 (PMID 16914110)

The compound results in increased activity of protein:
- ESR1 (PMID 11331656)
- ESR2 (PMID 12387416)
- MAPK1 (PMID 14710592)
- NR1I2 (PMID 28259787)
- NR1I3 (PMID 28927721)
- REN (PMID 11095476)
- SP1 (PMID 15878629)

The compound binds to protein:
- ESR1 (PMID 11162928)
- ESR2 (PMID 11518614)
- SHBG (PMID 25349334)

The compound affects the activity of protein:
- AHR (PMID 23135549)
- TP53 (PMID 35435491)

The compound results in increased secretion of protein:
- CXCL12 (PMID 20549624)

The compound affects the expression of protein:
- JUN (PMID 24685904)

The compound results in increased expression of mRNA alternative form:
- MDM2 (PMID 12168835)

The compound results in decreased phosphorylation of protein:
- NR1H4 (PMID 27743861)

The compound affects the splicing of mRNA:
- SCARB1 (PMID 17673517)

The compound affects the sulfation of protein:
- SULT1E1 (PMID 11358677)

Interactions in context:
- ABCB1 protein results in increased export of the compound (PMID 15290871)
- Elacridar results in decreased export of [ABCB1 protein results in increased transport of the compound] (PMID 15290871)
- the compound results in increased expression of and results in increased activity of ABCB1 protein (PMID 24685904)
- Fulvestrant inhibits the reaction [the compound results in increased expression of ABCB1 protein] (PMID 24685904)
- [the compound co-treated with Cholic Acids] affects the expression of ABCB11 mRNA (PMID 27344345)
- PRKACA protein affects the reaction [the compound results in decreased expression of ABCB11 mRNA] (PMID 27743861)
- PRKACB protein affects the reaction [the compound results in decreased expression of ABCB11 mRNA] (PMID 27743861)
- [the compound co-treated with Cholic Acids] affects the expression of ABCB4 mRNA (PMID 27344345)
- ABCC2 protein results in increased uptake of the compound metabolite (PMID 14722317)
- the compound metabolite promotes the reaction [ABCC2 protein results in increased uptake of estradiol-17 beta-glucuronide] (PMID 14722317)
- the compound results in increased expression of and results in increased activity of ABCC2 protein (PMID 24685904)
- Fulvestrant inhibits the reaction [the compound results in increased expression of ABCC2 protein] (PMID 24685904)
- PRKACA protein affects the reaction [the compound results in decreased expression of ABCC2 mRNA] (PMID 27743861)
- PRKACB protein affects the reaction [the compound results in decreased expression of ABCC2 mRNA] (PMID 27743861)
- ABCC3 protein results in increased uptake of the compound metabolite (PMID 14722317)
- the compound metabolite promotes the reaction [ABCC3 protein results in increased uptake of estradiol-17 beta-glucuronide] (PMID 14722317)
- [the compound co-treated with Cholic Acids] affects the expression of ABCG8 mRNA (PMID 27344345)
- SP1 protein promotes the reaction [the compound results in increased expression of AGER mRNA] (PMID 15878629)
- AGT gene polymorphism promotes the reaction [the compound results in increased activity of REN protein] (PMID 11095476)
- AGT gene polymorphism promotes the reaction [the compound results in increased expression of AGT protein] (PMID 11095476, 11095476)
- AGT gene polymorphism promotes the reaction [the compound results in increased secretion of AGT protein] (PMID 11095476, 11095476)
- [the compound co-treated with Levonorgestrel] results in increased expression of AGT protein (PMID 17519148)
- [the compound co-treated with ST 1435] results in increased expression of AGT protein (PMID 17519148)
- VDR gene polymorphism affects the reaction [[the compound co-treated with Levonorgestrel] affects the expression of ALPL protein] (PMID 12521655)
- [the compound co-treated with Levonorgestrel] results in increased expression of APOB protein (PMID 15769986)
- the compound binds to and results in decreased activity of AR protein (PMID 25752796)
- the compound inhibits the reaction [[6-fluorotestosterone co-treated with Norgestrel] binds to and results in increased activity of AR protein] (PMID 33049310)
- the compound inhibits the reaction [Metribolone results in increased activity of AR protein] (PMID 18324785)
- the compound inhibits the reaction [Stanozolol binds to and results in increased activity of AR protein] (PMID 29162470)
- VDR gene polymorphism affects the reaction [[the compound co-treated with Levonorgestrel] affects the expression of BGLAP protein] (PMID 12521655)
- [the compound co-treated with Cholic Acids] affects the expression of C3 mRNA (PMID 27344345)
- [the compound co-treated with Levonorgestrel] results in decreased expression of C4BPB protein (PMID 14551147)
- F5 gene polymorphism inhibits the reaction [[the compound co-treated with Levonorgestrel] results in decreased expression of C4BPB protein] (PMID 14551147)
- [the compound co-treated with Cyproterone Acetate] results in increased expression of CCR1 protein (PMID 10770211)
- [the compound co-treated with Cyproterone Acetate] results in increased expression of CCR5 protein (PMID 10770211)
- [the compound co-treated with dienogest] results in decreased expression of CD4 protein (PMID 10813102)
- [the compound co-treated with Lipopolysaccharides] results in increased expression of CD86 protein (PMID 36113621)
- Flutamide inhibits the reaction [[the compound co-treated with Lipopolysaccharides] results in increased expression of CD86 protein] (PMID 36113621)
- [the compound co-treated with Cholic Acids] affects the expression of CFH mRNA (PMID 27344345)
- the compound inhibits the reaction [Acetylcholine affects the activity of [CHRNA3 protein binds to CHRNB4 protein]] (PMID 11711029)
- the compound inhibits the reaction [Tamoxifen inhibits the reaction [Acetylcholine affects the activity of [CHRNA3 protein binds to CHRNB4 protein]]] (PMID 11711029)
- [the compound co-treated with Acetylcholine] results in increased activity of [CHRNA4 protein binds to CHRNB2 protein] (PMID 11517245)
- the compound promotes the reaction [Acetylcholine affects the activity of [CHRNA4 protein binds to CHRNB2 protein]] (PMID 11711029)
- Tubocurarine inhibits the reaction [the compound promotes the reaction [Acetylcholine affects the activity of [CHRNA4 protein binds to CHRNB2 protein]]] (PMID 11711029)
- [the compound co-treated with Cholic Acids] affects the expression of COL18A1 mRNA (PMID 27344345)
- [the compound co-treated with Cholic Acids] affects the expression of COL3A1 mRNA (PMID 27344345)
- [the compound co-treated with Gestodene] results in increased expression of CP protein (PMID 12616983)
- [the compound co-treated with Cyproterone Acetate] results in increased expression of CRP protein (PMID 14557435)
- [the compound co-treated with Desogestrel] results in increased expression of CRP protein (PMID 17105841)
- [the compound co-treated with Gestodene] results in increased expression of CRP protein (PMID 12616983)
- [the compound co-treated with Levonorgestrel] results in increased expression of CRP protein (PMID 15769986)
- [the compound co-treated with Norethindrone Acetate] results in increased expression of CRP protein (PMID 17903073)
- [the compound co-treated with norgestimate] results in increased expression of CRP protein (PMID 16982228)
- Simvastatin inhibits the reaction [[the compound co-treated with Desogestrel] results in increased expression of CRP protein] (PMID 17105841)
- [the compound co-treated with Lipopolysaccharides] results in increased expression of CXCL8 protein (PMID 36113621)
- Flutamide inhibits the reaction [[the compound co-treated with Lipopolysaccharides] results in increased expression of CXCL8 protein] (PMID 36113621)
- [the compound co-treated with Cyproterone Acetate] results in increased expression of CXCR3 protein (PMID 10770211)
- [the compound co-treated with drospirenone] results in decreased activity of CYP17A1 protein (PMID 17418832)
- Cadmium Chloride inhibits the reaction [the compound results in decreased expression of CYP1A1 mRNA] (PMID 23135549)
- CYP1A1 protein results in increased hydroxylation of the compound (PMID 15304426)
- CYP1A2 protein results in increased hydroxylation of the compound (PMID 15304426)
- [the compound co-treated with Gestodene] results in decreased activity of CYP1A2 protein (PMID 16198659)
- [[the compound co-treated with Gestodene] results in decreased activity of CYP1A2 protein] which results in decreased metabolism of tizanidine (PMID 16198659)
- [the compound co-treated with norgestimate] results in decreased activity of CYP1A2 protein (PMID 16291717)
- [the compound co-treated with Cholic Acids] affects the expression of CYP27A1 mRNA (PMID 27344345)
- CYP2B6 protein affects the metabolism of the compound (PMID 16485904)
- [the compound co-treated with NADP] results in decreased activity of CYP2B6 protein (PMID 11805216, 16485904)
- CYP2C19 protein results in increased hydroxylation of the compound (PMID 15304426)
- [the compound co-treated with norgestimate] results in decreased activity of CYP2C19 protein (PMID 16291717)
- CYP2C9 protein results in increased hydroxylation of the compound (PMID 15304426)
- [Carbamazepine results in increased expression of CYP3A4 protein] which results in decreased abundance of the compound (PMID 22524704)
- CYP3A4 protein affects the hydroxylation of the compound (PMID 2271712)
- CYP3A4 protein affects the metabolism of the compound (PMID 15286053)
- CYP3A4 protein results in increased hydroxylation of the compound (PMID 15304426, 15554232)
- the compound binds to and results in decreased activity of CYP3A4 protein (PMID 11907170)
- the compound inhibits the reaction [CYP3A4 protein results in increased oxidation of 7-benzyloxy-4-trifluoromethylcoumarin] (PMID 19299527)
- [Phenobarbital results in increased expression of CYP3A4 protein] which results in decreased abundance of the compound (PMID 22524704)
- [Pioglitazone results in increased expression of CYP3A4 protein] which results in decreased abundance of the compound (PMID 22524704)
- [Rifampin results in increased expression of CYP3A4 protein] which results in decreased abundance of the compound (PMID 22524704)
- Testosterone inhibits the reaction [the compound results in decreased activity of CYP3A4 protein] (PMID 11907170)
- [Troglitazone results in increased expression of CYP3A4 protein] which results in decreased abundance of the compound (PMID 22524704)
- CYP3A5 protein results in increased hydroxylation of the compound (PMID 15304426)
- [the compound co-treated with Cholic Acids] affects the expression of DHCR7 mRNA (PMID 27344345)
- [the compound co-treated with Cholic Acids] affects the expression of DNAJB1 mRNA (PMID 27344345)
- [the compound co-treated with Cholic Acids] affects the expression of EBP mRNA (PMID 27344345)
- [the compound co-treated with Cholic Acids] affects the expression of EDNRB mRNA (PMID 27344345)
- ESR1 protein promotes the reaction [the compound results in decreased expression of SCARB1 protein modified form] (PMID 17673517)
- ESR1 protein promotes the reaction [the compound results in increased expression of SCARB2 protein modified form] (PMID 17673517)
- the compound analog promotes the reaction [ESR1 protein modified form binds to NCOA1 protein modified form] (PMID 23383871)
- the compound analog promotes the reaction [ESR1 protein modified form binds to NRIP1 protein modified form] (PMID 23383871)
- the compound binds to and results in increased activity of ESR1 protein (PMID 20362049, 20435135, 25012808)
- the compound inhibits the reaction [Estradiol binds to ESR1 protein] (PMID 17559906, 19022364)
- the compound promotes the reaction [ESR1 protein binds to ESR1 protein] (PMID 18026938)
- the compound binds to and results in increased activity of ESR2 protein (PMID 25752796, 33049310)
- the compound inhibits the reaction [Tetradecanoylphorbol Acetate results in decreased expression of ESR2 protein] (PMID 10633228)
- the compound promotes the reaction [ESR2 protein alternative form binds to ESR2 protein alternative form] (PMID 16938840)
- [the compound binds to Norethindrone] which results in increased expression of F10 protein (PMID 14561536)
- [the compound co-treated with Gestodene] affects the activity of F10 protein (PMID 11720199)
- [the compound co-treated with dienogest] results in increased expression of F2 protein (PMID 15288212)
- [the compound co-treated with estradiol valerate-dienogest] results in increased expression of F2 protein (PMID 15288212)
- [the compound co-treated with Gestodene] results in decreased activity of F2 protein (PMID 16522526)
- [the compound co-treated with Gestodene] results in decreased expression of F2 protein (PMID 15504374)
- [the compound co-treated with Gestodene] results in increased expression of F2 protein (PMID 8950781)
- [the compound binds to Norethindrone] which results in increased expression of F7 protein (PMID 14561536)
- [the compound co-treated with dienogest] results in increased expression of F7 protein (PMID 15288212)
- [the compound co-treated with estradiol valerate-dienogest] results in increased expression of F7 protein (PMID 15288212)
- [the compound co-treated with Gestodene] results in increased expression of F7 protein (PMID 12616980, 12618251, 8950781)
- [the compound co-treated with Levonorgestrel] results in decreased expression of F7 protein (PMID 15157790)
- [the compound co-treated with Levonorgestrel] results in increased expression of F7 protein (PMID 12618251)
- [the compound co-treated with norgestimate] results in increased expression of F7 protein (PMID 12618251)
- F7 gene polymorphism affects the reaction [[the compound co-treated with Gestodene] results in increased expression of F7 protein] (PMID 12616980, 12616980)
- [the compound co-treated with Gestodene] affects the activity of F8 protein (PMID 11720199)
- [the compound co-treated with Gestodene] results in increased expression of F8 protein (PMID 12618251)
- [the compound co-treated with Levonorgestrel] results in increased expression of F8 protein (PMID 12618251)
- [the compound co-treated with norgestimate] results in increased expression of F8 protein (PMID 12618251)
- [the compound co-treated with Cholic Acids] affects the expression of FDFT1 mRNA (PMID 27344345)
- [the compound co-treated with dienogest] results in increased expression of [FGA protein binds to FGB protein binds to FGG protein] (PMID 15288212)
- [the compound co-treated with estradiol valerate-dienogest] results in increased expression of [FGA protein binds to FGB protein binds to FGG protein] (PMID 15288212)
- [the compound co-treated with Gestodene] results in increased expression of [FGA protein binds to FGB protein binds to FGG protein] (PMID 12616980, 12616983, 12618251)
- [the compound co-treated with Levonorgestrel] results in increased expression of [FGA protein binds to FGB protein binds to FGG protein] (PMID 12618251, 15288212)
- [the compound co-treated with Norethindrone] results in increased expression of [FGA protein binds to FGB protein binds to FGG protein] (PMID 14561536)
- [the compound co-treated with norgestimate] results in increased expression of [FGA protein binds to FGB protein binds to FGG protein] (PMID 12618251)
- [the compound co-treated with Gestodene] results in increased expression of FN1 protein (PMID 15504374)

Compound: Ethinyl Estradiol (MeSH D004997)
